Reaction: D-Glutamine + D-Glutamyl-peptide <-> NH3 + 5-Glutamyl-D-glutamyl-peptide (SABIO-RK)